# Uncharacterized isomerase YddE (yddE, b1464, UniProt P37757)

Organism: Escherichia coli K-12 MG1655
EC: 5.1.-.-
General function: biosynthetic process

## Gene Ontology
Function: biosynthetic process; isomerase activity